# crotonyl-CoA reductase
EC 1.3.1.86
Class: Oxidoreductases > Acting on the CH-CH group of donors > With NAD+ or NADP+ as acceptor
Systematic name: butanoyl-CoA:NADP+ 2,3-oxidoreductase
Also called: butyryl-CoA dehydrogenase; butyryl dehydrogenase; unsaturated acyl-CoA reductase; ethylene reductase; enoyl-coenzyme A reductase; unsaturated acyl coenzyme A reductase; butyryl coenzyme A dehydrogenase; short-chain acyl CoA dehydrogenase; short-chain acyl-coenzyme A dehydrogenase; 3-hydroxyacyl CoA reductase; butanoyl-CoA:(acceptor) 2,3-oxidoreductase; CCR

Reaction:
* butanoyl-CoA + NADP+ = (E)-but-2-enoyl-CoA + NADPH + H+

Reactions in KEGG:
* Butanoyl-CoA + NADP+ <=> Crotonoyl-CoA + NADPH + H+ (R09738)

Substrates:
* butanoyl-CoA; NADP+

Products:
* (E)-but-2-enoyl-CoA; NADPH; H+

Pathways:
* Butanoate metabolism (map00650)
* Metabolic pathways (map01100)
* Biosynthesis of secondary metabolites (map01110)
* Microbial metabolism in diverse environments (map01120)

Comment:
* Catalyses the reaction in the reverse direction. This enzyme from Streptomyces collinus is specific for (E)-but-2-enoyl-CoA, and is proposed to provide butanoyl-CoA as a starter unit for straight-chain fatty acid biosynthesis.

Orthologs:
* crotonyl-CoA reductase (ccrA, K17829)

History:
* EC 1.3.1.86 created 2011

References:
* Wallace KK et al. Purification of crotonyl-CoA reductase from Streptomyces collinus and cloning, sequencing and expression of the corresponding gene in Escherichia coli. Eur J Biochem 233:954-62 (1995) PMID:8521864
